Organism: Burkholderia pseudomallei (strain K96243)

Sub-pathway: L-isoleucine from 2-oxobutanoate
Step 2 of 4: Ketol-acid reductoisomerase (NADP(+)), gene ilvC (BPSL1198), UniProt Q63VP6, EC 1.1.1.86
  (2R)-2,3-dihydroxy-3-methylbutanoate + NADP(+) = (2S)-2-acetolactate + NADPH + H(+) [RHEA:22068]
  (2R,3R)-2,3-dihydroxy-3-methylpentanoate + NADP(+) = (S)-2-ethyl-2-hydroxy-3-oxobutanoate + NADPH + H(+) [RHEA:13493]
  Cofactors: Mg(2+)
  Function: Involved in the biosynthesis of branched-chain amino acids (BCAA). Catalyzes an alkyl-migration followed by a ketol-acid reduction of (S)-2-acetolactate (S2AL) to yield (R)-2,3-dihydroxy-isovalerate. In the isomerase reaction, S2AL is rearranged via a Mg-dependent methyl migration to produce 3-hydroxy-3-methyl-2-ketobutyrate (HMKB). In the reductase reaction, this 2-ketoacid undergoes a metal-dependent reduction by NADPH to yield (R)-2,3-dihydroxy-isovalerate.
  Evidence for the pathway: by sequence model
Step 3 of 4: Dihydroxy-acid dehydratase, gene ilvD (BPSL0969), UniProt Q63WB9, EC 4.2.1.9
  (2R)-2,3-dihydroxy-3-methylbutanoate => 3-methyl-2-oxobutanoate + H2O [RHEA:24809]
  (2R,3R)-2,3-dihydroxy-3-methylpentanoate => (S)-3-methyl-2-oxopentanoate + H2O [RHEA:27694]
  Cofactors: [2Fe-2S] cluster, Mg(2+)
  Evidence for the pathway: by sequence model

Pathway: L-isoleucine biosynthesis (amino-acid biosynthesis) in Burkholderia pseudomallei (strain K96243).
